Candidate Homo sapiens genes, from OCR of the figure and alias matching: GLS, CPT2, MYC

Caption: Schematic representation of the main metabolic pathways involved in cancer. The Warburg effect describes the preference for aerobic glycolysis over oxidative phosphorylation, even in the presence of oxygen. In tumors, the upregulation of glucose transporters, such as GLUT1, promotes glucose uptake, which fuels glycolysis: it converts glucose into pyruvate, which is subsequently transformed into acetyl-CoA, feeding the TCA cycle. This process generates ATP and key intermediates such as citrate and α-ketoglutarate (α-KG), essential for fatty acid synthesis. Glucose is also directed into the pentose phosphate pathway (PPP), generating ribose-5-phosphate and NADPH, necessary for redox balance. The generated pyruvate is reduced to lactate by LDH, and the excess lactate produced by cells is exported into the extracellular space via monocarboxylate transporters MCT4 (monocarboxylate transporter 4). Glutamine participates in glutaminolysis, a process that converts glutamine to glutamate (Glu), via glutaminase (GLS), and then to α-ketoglutarate, fueling the TCA cycle. Glutamate is a precursor in the synthesis of glutathione (GSH), which is a potent antioxidant. In cancer, MYC and RAS promote glucose uptake and regulate glutamine metabolism. In the tumor microenvironment, alanine metabolism contributes to protein biosynthesis and acts as an anaplerotic substrate to replenish TCA cycle intermediates. Arginine is converted to nitric oxide (NO) via nitric oxide synthesis (NOS). ADC (arginine decarboxylase) catalyzes the decarboxylation of arginine, converting it to agmatine. Arginine enters the urea cycle and is converted to ornithine. Ornithine, via ornithine decarboxylase (ODC), forms polyamines, which, together with NO, are involved in tumor growth. Carnitine may help cancer cells adapt to low-oxygen conditions by providing an alternative energy source that is less reliant on glycolysis. Created with BioRender.com
Paper: Endoplasmic Reticulum Stress and Its Role in Metabolic Reprogramming of Cancer. Salvatore Zarrella, et al. Metabolites. 2025 Apr;15(4). PMC12029571, F1
Pathway figure: Main metabolic pathways involved in cancer
